Reaction: H(+) (MNXM1) + (-)-Sophorol (MNXM5353) + NADPH (MNXM738702) = NADP(+) (MNXM5) + (3R,4R)-3-(6-hydroxy-1,3-benzodioxol-5-yl)-3,4-dihydro-2H-chromene-4,7-diol (MNXM97361)
Mass and charge balanced.

The same reaction in each source database:
- MetaCyc: (3R,4R)-3-(6-hydroxy-1,3-benzodioxol-5-yl)-3,4-dihydro-2H-chromene-4,7-diol + NADP+ <= (3R)-sophorol + NADPH + H+
- ModelSEED: NADP + (3R)-3-(6-hydroxy-2H-1,3-benzodioxol-5-yl)-3,4-dihydro-2H-1-benzopyran-4,7-diol = NADPH + H+ + (-)-Sophorol

Names: (3R)-2'-hydroxyisoflavanone reductase
EC numbers: 1.1.1.348 ((3R)-2'-hydroxyisoflavanone reductase)
Source identifiers: MetaCyc RXN-3768, ModelSEED rxn46741
MetaNetX MNXR121684
